SP110: pathway-derived functional interactions
Reactome functional interaction network. Organism: Homo sapiens.

SP110 is acted on by [expression control] PRDM1, SPI1, STAT2.